A drug

Properties
- Formula: C29H38FN3O5
- Exact mass: 527.2795
- Mol weight: 527.63

Efficacy
- Platelet aggregation inhibitor, Coagulation factor II receptor (PAR1) antagonist

Targets
- F2R (PAR1)

Pathways of the targets
- Calcium signaling pathway (hsa04020)
- Neuroactive ligand-receptor interaction (hsa04080)
- Complement and coagulation cascades (hsa04610)

This drug is Atopaxar (USAN).
KEGG drug D09866

Classification
- Target-based classification of drugs > G Protein-coupled receptors > Rhodopsin family > Thrombin > F2R (PAR1)

Comment
- Treatment of cardiovascular disorders
- Chemical structure group: DG01348

Cross-references
- CAS: 751475-53-3
- PubChem: 124490600
- ChEBI: 177793
- LigandBox: D09866
